EC 3.4.11.7: glutamyl aminopeptidase (BRENDA) (part 1 of 5)
Reaction: release of N-terminal glutamate (and to a lesser extent aspartate) from a peptide
Class: Hydrolases > Acting on peptide bonds (peptidases) > Aminopeptidases
Synonyms: More, Aminopeptidase, L-alpha-aspartyl(L-alpha-glutamyl)-peptide hydrolase, aminopeptidase A, aspartate aminopeptidase, aminopeptidase, aspartate, L-aspartate aminopeptidase, angiotensinase A, glutamyl peptidase, glutamyl aminopeptidase, Ca2+-activated glutamate aminopeptidase, membrane aminopeptidase II, antigen BP-1/6C3 of mouse B lymphocytes, angiotensinase, Asp-AP, EAP, APA, BP-1/6C3 antigen, Differentiation antigen gp160, LAP-A, aspartyl aminopeptidase, BP-1, PepA, acid aminopeptidase, acidic alpha-aminopeptidase, membrane-bound aspartyl-AP, glutamyl-AP, GluAP, aminopeptidase-A, GAP, glutamyl aminopeptidase (Lactococcus), BP1/6C3, aspartyl-aminopeptidase, M18 aspartyl aminopeptidase, hAPA, mAPA, aminopeptidase A ectopeptidase, leucine aminopeptidase A, ENPEP, N-terminal acidic amino acid-specific aminopeptidase, MHJ_0125, tricorn protease-interacting factor F3, tricorn interacting factor F3, glutamyl (aspartyl)-specific aminopeptidase A, Lb-PepA, Lc-PepA, type II Zn2+ membrane-bound aminopeptidase, AP A, glutamyl-aminopeptidase
MetaCyc pathways: alliin metabolism; methiin metabolism; propanethial S-oxide biosynthesis

Petrovic, S.; Vitale, L. Purification and properties of glutamyl aminopeptidase from chicken egg-white (1990), Comp. Biochem. Physiol. B, 95, 589-595.
Organisms: Gallus gallus
Substrates and products: Glu-beta-naphthylamide + H2O -> Glu + naphthylamine; L-Asp-peptide + H2O -> L-Asp + peptide; L-Glu-peptide + H2O -> L-Glu + peptide
Metals and ions: Ca2+ (activation); Mn2+ (activation)
Inhibitors (-): amastatin; Cu2+; EDTA; N-bromosuccinimide; Ni2+; Zn2+
KM: 0.031 mM for Glu-beta-naphthylamide
Specific activity: 19.76 µmol/min/mg
Source tissue: egg white
Subunits: dimer (2 * 180000, SDS-PAGE)
Molecular weight: 180000 Da (2 * 180000, SDS-PAGE); 320000 Da (gel filtration, PAGE)
pH optimum: 7.6
Temperature optimum: 60 °C

Lalu, K.; Lampelo, S.; Vanha-Perttula, T. Characterization of three aminopeptidases purified from maternal serum (1986), Biochim. Biophys. Acta, 873, 190-197.
Organisms: Homo sapiens
Substrates and products: Asp-beta-naphthylamide + H2O -> Asp + naphthylamine; Glu-beta-naphthylamide + H2O -> Glu + naphthylamine
Metals and ions: Ca2+ (activation); Mn2+ (activation)
Inhibitors (-): EDTA (reactivation by Co2+); L-aspartic acid; L-Glutamic acid; puromycin
Source tissue: serum (maternal and non-maternal)
pH optimum: 6.75-7.25

Exterkate, F.A.; DeVeer, G.J.C.M. Efficient implementation of consecutive reactions by peptidases at the periphery of the Streptococcus cremoris membrane (1987), Appl. Environ. Microbiol., 53, 1482-1486.
Organisms: Lactococcus cremoris
Substrates and products: N-Glu-L-Phe-4-nitroanilide + H2O -> L-Glu + L-Phe-4-nitroanilide
Localisation: membrane
Temperature optimum: 50-55 °C

Exterkate, F.A.; DeVeer, G.J.C.M. Purification and some properties of a membrane-bound aminopeptidase A from Streptococcus cremoris (1987), Appl. Environ. Microbiol., 53, 577-583.
Organisms: Lactococcus cremoris
Natural substrates and products: milk proteins + H2O -> ?
Substrates and products: L-Asp-peptide + H2O -> L-Asp + peptide (free gamma-carboxyl group of N-terminal amino acid essential)
Inhibitors (-): 1,10-phenanthroline (reactivation by Co2+ or Zn2+); Cd2+; Cu2+; dithiothreitol; EDTA (reactivation by Co2+); Hg2+; Mn2+; Ni2+; p-hydroxymercuribenzoate
Localisation: membrane
Subunits: trimer (3 * 43000, SDS-PAGE)
Molecular weight: 43000 Da (3 * 43000, SDS-PAGE); 130000 Da (gel filtration)
Temperature optimum: 50-55 °C
Thermal stability: 75 °C (15 min, 80% activity)

Lalu, K.; Lampelo, S.; Nummelin-Kortelainen, M.; Vanha-Perttula, T. Purification and partial characterization of aminopeptidase A from the serum of pregnant and non-pregnant women (1984), Biochim. Biophys. Acta, 789, 324-333.
Organisms: Homo sapiens
Substrates and products: Asp-beta-naphthylamide + H2O -> Asp + naphthylamine; Glu-beta-naphthylamide + H2O -> Glu + naphthylamine; slow hydrolysis of Ala-beta-naphthylamide, Arg-beta-naphthylamide
Metals and ions: Ba2+ (activation); Ca2+ (activation); Sr2+ (activation)
Inhibitors (-): Sodium azide
KM: 0.091-1.2 mM for Glu-beta-naphthylamide (value depending on source of enzyme and presence of divalent cations); 0.72-0.846 mM for Asp-beta-naphthylamide (maternal and normal serum)
Source tissue: serum (maternal and non-maternal)
Molecular weight: 260000 Da (gel filtration)
pH optimum: 6.75-7.25 (activity in Tris-HCl buffer higher than in phosphate buffer)
Thermal stability: 65 °C (41-45% activity)
Storage: 4°C, or room temperature, or -18°C, without Ba2+

Stewart, J.R.; Kenny, A.J. Proteins of the kidney microvillar membrane. Biosynthesis of endopeptidase-24.11, dipeptidylpeptidase IV and aminopeptidases N and A in pig kidney slices (1984), Biochem. J., 224, 549-558.
Organisms: Sus scrofa
Localisation: microvillus (biosynthesis)
Source tissue: kidney

Danielsen, E.M.; Sjoestroem, H.; Noren, O. Biosynthesis of intestinal microvillar proteins. Pulse-chase labelling studies on maltase-glucoamylase, aminopeptidase A and dipeptidyl peptidase IV (1983), Biochem. J., 210, 389-393.
Organisms: Sus scrofa
Localisation: microvillus
Source tissue: intestine (organ culture); kidney

Tobe, H.; Morishima, H.; Aoyagi, T.; Umezawa, H.; Ishiki, K.; Nakamura, K.; Yoshioka, T.; Shimauchi, Y.; Inui, T. Synthesis and structure-activity relationships of amastatin analogues, inhibitors of aminopeptidase A (1982), Agric. Biol. Chem., 46, 1865-1872.
Organisms: Homo sapiens
Inhibitors (-): amastatin stereoisomers and analogues
Source tissue: serum

Mizutani, S.; Okano, K.; Hasegawa, E.; Sakura, H.; Yamada, M. Aminopeptidase A in human placenta (1981), Biochim. Biophys. Acta, 678, 168-170.
Organisms: Homo sapiens
Metals and ions: Ca2+ (activation)
Specific activity: 0.629 µmol/min/mg
Molecular weight: 600000 Da (gel filtration)
pH optimum: 7
Thermal stability: 60 °C (pH 6.3, 30 min, 22% activity)
Purification: partial

Sterchi, E.E.; Green, J.R.; Lentze, M.J. The distribution of four peptide hydrolases along the small intestine of the adult human (1981), Biochem. Soc. Trans., 9, 130-131.
Organisms: Homo sapiens
Localisation: particle-bound
Source tissue: intestine

Feracci, H.; Benajiba, A.; Gorvel, J.P.; Doumeng, C.; Maroux, S. Enzymatic and immunological properties of the protease form of aminopeptidase N and A from pig and rabbit intestinal brush border (1981), Biochim. Biophys. Acta, 658, 148-157.
Organisms: Oryctolagus cuniculus, Sus scrofa
Metals and ions: Ca2+ (activation) [Sus scrofa, Oryctolagus cuniculus]
Source tissue: intestinal mucosa [Sus scrofa, Oryctolagus cuniculus]
pH optimum: 7-8 [Sus scrofa, Oryctolagus cuniculus]
pH range: 6-8 [Sus scrofa, Oryctolagus cuniculus]

Danielsen, E.M.; Noren, O.; Sjoestroem, H.; Ingram, J.; Kenny, A.J. Proteins of the kidney microvillar membrane. Aspartate aminopeptidase: purification by immunoadsorbent chromatography and properties of the detergent- and proteinase-solubilized forms (1980), Biochem. J., 189, 591-603.
Organisms: Sus scrofa
Substrates and products: Asp-beta-naphthylamide + H2O -> Asp + naphthylamine; Glu-beta-naphthylamide + H2O -> Glu + naphthylamine; L-Asp-peptide + H2O -> L-Asp + peptide (specificity for di- and tri-peptides with Asp or Glu at N-terminal end); L-Glu-peptide + H2O -> L-Glu + peptide (specificity for di-and tripeptides with Asp or Glu at N-terminal end)
Metals and ions: Ba2+ (activation); Ca2+ (activation); Ca2+ (tightly bound, 1 mol per 143000 g enzyme)
Inhibitors (-): Cu2+; dithiothreitol; EDTA; EGTA; mercaptoethanol
Specific activity: 36.1 µmol/min/mg
Localisation: microvillus
Source tissue: kidney
Subunits: dimer (2 * ?, electron microscopy after negative staining)
Molecular weight: 270000 Da (proteinase form, gel filtration); 350000-400000 Da (detergent form, gel filtration)
pH optimum: 6.5-7
pH range: 4.5-8.5
Storage: -20°C, several months; 4°C, slow inactivation

Gorvel, J.P.; Benajiba, A.; Maroux, S. Purification and characterization of the rabbit intestinal brush-border aminopeptidase A (1980), Biochim. Biophys. Acta, 615, 271-274.
Organisms: Oryctolagus cuniculus
Substrates and products: Glu-p-nitroanilide + H2O -> Glu + p-nitroaniline
Localisation: brush border
Source tissue: intestine
Subunits: monomer (1 * 170000, SDS-PAGE)
Molecular weight: 170000 Da (1 * 170000, SDS-PAGE); 180000-185000 Da (gel filtration, equilibrium ultracentrifugation)

Benajiba, A.; Maroux, S. Purification and characterization of an aminopeptidase A from hog intestinal brush-border membrane (1980), Eur. J. Biochem., 107, 381-388.
Organisms: Sus scrofa
Substrates and products: Glu-p-nitroanilide + H2O -> Glu + p-nitroaniline
Localisation: brush border
Source tissue: intestine
Molecular weight: 4500 Da (anchor peptide, generated during conversion of detergent form to proteinase form by trypsin, SDS-PAGE, amino acid composition); 247000 Da (proteinase form, equilibrum ultracentrifugation)

Tobe, H.; Kojima, F.; Aoyagi, T.; Umezawa, H. Purification by affinity chromatography using amastatin and properties of aminopeptidase A from pig kidney (1980), Biochim. Biophys. Acta, 613, 459-468.
Organisms: Sus scrofa
Substrates and products: Glu-beta-naphthylamide + H2O -> Glu + naphthylamine
Metals and ions: Ba2+ (activation); Ca2+ (activation); Sr2+ (activation)
Inhibitors (-): amastatin; Cd2+; Cu2+; EDTA; Hg2+; Ni2+
KM: 0.091-1.2 mM for Glu-beta-naphthylamide (value depending on source of enzyme and presence of divalent cations)
Specific activity: 22.8 µmol/min/mg
Source tissue: kidney
Molecular weight: 300000 Da (gel filtration)
pH optimum: 7.5
Thermal stability: 55 °C (up to); 65 °C (up to in presence of CaCl2)

DelVecchio, P.J.; Ryan, J.W.; Chung, A.; Ryan, U.S. Capillaries of the adrenal cortex possess aminopeptidase A and angiotensin-converting-enzyme activities (1980), Biochem. J., 186, 605-608.
Organisms: Rattus norvegicus
Localisation: discussion of subcellular localization
Source tissue: adrenal cortex

Cheung, H.S.; Cushman, D.W. A soluble aspartate aminopeptidase from dog kidney (1971), Biochim. Biophys. Acta, 242, 190-193.
Organisms: Canis lupus familiaris
Substrates and products: angiotensin I + H2O -> Asp + Arg-Val-Tyr-Ile-His-Pro-Phe-His-Leu; Asp-beta-naphthylamide + H2O -> Asp + naphthylamine (dog kidney enzyme 3 times more active compared to Glu-beta-naphthylamide); Glu-beta-naphthylamide + H2O -> Glu + naphthylamine (aminopeptidase A six times more active compared to Asp-beta-naphthylamide)
Metals and ions: Ca2+ (activation); Ca2+ (glutamate specific enzyme); Mn2+ (activation); Mn2+ (aspartate specific enzyme)
Localisation: cytosol; microsome
Source tissue: kidney
Purification: partial

Nagatsu, I.; Nagatsu, T.; Yamamoto, T.; Glenner, G.G.; Mehl, J.W. Purification of aminopeptidase A in human serum and degradation of angiotensin II by the purified enzyme (1970), Biochim. Biophys. Acta, 198, 255-270.
Organisms: Homo sapiens
Substrates and products: alpha-L-Asp-Val-angiotensin II + H2O -> Asp + Val-angiotensin II
Metals and ions: Ba2+ (activation); Ca2+ (activation); Sr2+ (activation)
Inhibitors (-): amastatin (stereoisomers and analogues); EDTA
KM: 0.091-1.2 mM for Glu-beta-naphthylamide (value depending on source of enzyme and presence of divalent cations)
Source tissue: serum
Molecular weight: 190000 Da (gel filtration)
pH optimum: 7.5
Purification: preparation with 10% leucyl-beta-naphthylaminidase

Glenner, G.G.; McMillan, P.J.; Folk, J.E. A mammalian peptidase specific for the hydrolysis of N-terminal alpha-L-glutamyl and aspartyl residue (1962), Nature, 194, 867.
Organisms: Rattus norvegicus
Inhibitors (-): EDTA; L-alpha-glutaryl-L-phenylalanine
Source tissue: duodenum; kidney

Zini, S.; Fournie-Zaluski, M.C.; Chauvel, E.; Roques, B.P.; Corvol, P.; Llorens-Cortes, C. Identification of metabolic pathways of brain angiotensin II and III using specific aminopeptidase inhibitors: predominant role of angiotensin III in the control of vasopressin release (1996), Proc. Natl. Acad. Sci. USA, 93, 11968-11973.
Organisms: Mus musculus
Natural substrates and products: angiotensin II + H2O -> ?
Substrates and products: angiotensin II -> Asp + Arg-Val-Tyr-Ile-His-Pro-Phe
Inhibitors (-): 3-amino-4-thio-butyl sulfonate

Vazeux, G.; Wilk, S.; Wilk, E.; Corvol, P.; Llorens-Cortez, C. Production and properties of a recombinant soluble form of aminopeptidase A (1998), Eur. J. Biochem., 254, 671-678.
Organisms: Mus musculus
Substrates and products: Glu-beta-naphthylamide + H2O -> Glu + naphthylamine
Metals and ions: Ca2+ (activation)
Specific activity: 54.9 µmol/min/mg
Localisation: cytosol (recombinant enzyme); membrane (wild-type enzyme)
Variants: truncated form lacking cytosolic part
Cloning: expression of recombinant enzyme in COS-7 cells

Yoshpe-Besancon, I.; Auriol, D.; Paul, F.; Monsan, P.; Gripon, J.C.; Ribadeau-Dumas, B. Purification and characterization of an aminopeptidase A from Staphylococcus chromogenes and its use for the synthesis of amino-acid derivatives and dipeptides (1993), Eur. J. Biochem., 211, 105-110.
Organisms: Staphylococcus chromogenes
Substrates and products: Asp-Phe-NH2 + H2O -> Asp + Phe + NH3; aspartame + H2O -> L-Asp + L-Phe methyl ester
Metals and ions: Mn2+ (activation); Zn2+ (activation)
Inhibitors (-): 1,10-phenanthroline; benzamidine; diisopropylfluorophosphate; EDTA; phenylmethylsulfonyl fluoride
Subunits: polymer (? * 43000, SDS-PAGE)
Molecular weight: 43000 Da (? * 43000, SDS-PAGE); 430000 Da (gradient gel electrophoresis)
pH optimum: 9.5
Temperature optimum: 60 °C
pH stability: 7-8

Herzig, C.M.; Schoeppe, W.; Scherberich, J.E. Angiotensinase A (aminopeptidase A): Properties of chromatographically purified isoforms from human kidney (1992), J. Chromatogr., 625, 73-82.
Organisms: Homo sapiens
Substrates and products: Glu-p-nitroanilide + H2O -> Glu + p-nitroaniline
KM: 0.87 mM for Glu-p-nitroanilide (ATA II); 2.05 mM for Glu-p-nitroanilide (ATA I)
Specific activity: 12 µmol/min/mg (ATA I); 40 µmol/min/mg (ATA II)
Source tissue: kidney
Molecular weight: 180000-185000 Da (non-denaturing PAGE); 212000 Da (non-denaturing PAGE)
Purification: two isoforms: ATA I and ATA II

Kinkowstrom, A.M.; Terra, W.R.; Ferreira, C. Aminopeptidase A from Phynchosciara americana (diptera) larval midguts: Properties and midgut distribution (1994), Arch. Insect Biochem. Physiol., 27, 301-315.
Organisms: Rhynchosciara americana
Metals and ions: Ca2+ (not activated by Ca2+)
Inhibitors (-): aspartate hydroxamate
Source tissue: cecum
Molecular weight: 117000 Da (gel filtration)
pH optimum: 7.5

Llorens-Cortes, C. Identification of metabolic pathways of brain angiotensin II and III using specific aminopeptidase inhibitors: Predominant role of angiotensin III in the control of vasopressin release (1998), C. R. Seances Soc. Biol. Fil., 192, 607-618.
Organisms: Mus musculus
Natural substrates and products: angiotensin II + H2O -> ?
Substrates and products: angiotensin II -> Asp + Arg-Val-Tyr-Ile-His-Pro-Phe
Inhibitors (-): 3-amino-4-thio-butyl sulfonate

Niven, G.W. Purification and characterization of aminopeptidase A from Lactococcus lactis subsp. lactis NCDO 712 (1991), J. Gen. Microbiol., 137, 1207-1212.
Organisms: Lactococcus lactis
Protein: subsp. lactis NCDO 712
Substrates and products: Asp-Ala + H2O -> Asp + Ala; Glu-Ala + H2O -> Glu + Ala; L-Asp-peptide + H2O -> L-Asp + peptide; L-Glu-peptide + H2O -> L-Glu + peptide; Ser-Ala + H2O -> Ser + Ala
Metals and ions: Co2+ (activation)
Inhibitors (-): Cu2+; EDTA; Mn2+; Zn2+
KM: 0.212 mM for Asp-Ala; 0.283 mM for Glu-Ala; 27.3 mM for Ser-Ala
Specific activity: 7.06 µmol/min/mg
Subunits: hexamer (6 * 41000, SDS-PAGE)
Molecular weight: 41000 Da (6 * 41000, SDS-PAGE); 245000 Da (gel filtration)
pH optimum: 8
Temperature optimum: 65 °C

Scherberich, J.E.; Wiemer, J.; Schoeppe, W. Biochemical and immunological properties of urinary angiotensinase A and dipeptidylaminopeptidase IV. Their use as markers in patients with renal cell injury (1992), Eur. J. Clin. Chem. Clin. Biochem., 30, 663-668.
Organisms: Homo sapiens
Localisation: membrane
Source tissue: urine (from patients with renal damage)

Wu, Q.; Lahti, J.M.; Air, G.M.; Burrows, P.D.; Cooper, M.D. Molecular cloning of the murine BP-1/6C3 antigen: a member of the zinc-dependent metallopeptidase family (1990), Proc. Natl. Acad. Sci. USA, 87, 993-997.
Organisms: Mus musculus
Names used: antigen BP-1/6C3 of mouse B lymphocytes

Georgiadis, D.; Vazeux, G.; Llorens-Cortes, C.; Yiotakis, A.; Dive, V. Potent and selective inhibition of zinc aminopeptidase A (EC 3.4.11.7, APA) by glutamyl aminophosphinic peptides: importance of glutamyl aminophosphinic residue in the P1 position (2000), Biochemistry, 39, 1152-1155.
Organisms: Mus musculus
Protein: Enpep (P16406)
Substrates and products: alpha-L-Glu-beta-naphthylamide + H2O -> L-Glu + 2-naphthylamine
Inhibitors (-): Ala-PSI[PO2-CH2]-Leu-Ala; Glu-PSI[PO2-CH2]-Leu; Glu-PSI[PO2-CH2]-Leu-Ala; Glu-PSI[PO2-CH2]-Leu-Arg; Glu-PSI[PO2-CH2]-Leu-Asp; Glu-PSI[PO2-CH2]-Leu-Leu
Ki: 0.0000008 mM for Glu-PSI[PO2-CH2]-Leu-Ala (pH 7.4, 25°C); 0.0000009 mM for Ala-PSI[PO2-CH2]-Leu-Ala (pH 7.4, 25°C); 0.0000057 mM for Glu-PSI[PO2-CH2]-Leu-Asp (pH 7.4, 25°C); 0.00003 mM for Glu-PSI[PO2-CH2]-Leu-Arg (pH 7.4, 25°C); 0.000037 mM for Glu-PSI[PO2-CH2]-Leu-Leu (pH 7.4, 25°C); 0.000194 mM for Glu-PSI[PO2-CH2]-Leu (pH 7.4, 25°C)
KM: 0.1 mM for alpha-L-Glu-beta-naphthylamide (pH 7.4, 25°C)

Iturrioz, X.; Vazeux, G.; Celerier, J.; Corvol, P.; Llorens-Cortes, C. Histidine 450 plays a critical role in catalysis and, with Ca2+, contributes to the substrate specificity of aminopeptidase A (2000), Biochemistry, 39, 3061-3068.
Organisms: Mus musculus
Protein: Enpep (P16406)
Substrates and products: alpha-L-Glu-beta-naphthylamide + H2O -> L-Glu + 2-naphthylamine
Metals and ions: Ca2+ (7.3fold increase of ratio of turnover number to Km-value for the wild-type enzyme. Activity of mutant enzyme H450F is not measurable in absence of Ca2+. His450 together with Ca2+ may contribute to substrate specificity)
Inhibitors (-): glutamate phosphonic acid; glutamate-thiol; lysine-thiol
Ki: 0.000038 mM for glutamate phosphonic acid (pH 7.4, 37°C, wild-type enzyme, 4 mM Ca2+); 0.00012 mM for glutamate-thiol (pH 7.4, 37°C, wild-type enzyme, 4 mM Ca2+); 0.00036 mM for glutamate-thiol (pH 7.4, 37°C, wild-type enzyme, 0.025 mM Ca2+); 0.00046 mM for lysine-thiol (pH 7.4, 37°C, wild-type enzyme, Ca2+); 0.00047 mM for lysine-thiol (pH 7.4, 37°C, wild-type enzyme, 0.025 mM Ca2+); 0.00061 mM for glutamate phosphonic acid (pH 7.4, 37°C, wild-type enzyme, 0.025 mM Ca2+); 0.00084 mM for glutamate phosphonic acid (pH 7.4, 37°C, mutant enzyme H450F, 4 mM Ca2+); 0.0012 mM for lysine-thiol (pH 7.4, 37°C, mutant enzyme H450F, 0.025 mM Ca2+); 0.00167 mM for glutamate-thiol (pH 7.4, 37°C, wild-type enzyme, no Ca2+); 0.00227 mM for glutamate-thiol (pH 7.4, 37°C, mutant enzyme H450F, 4 mM Ca2+); 0.00287 mM for glutamate phosphonic acid (pH 7.4, 37°C, wild-type enzyme, no Ca2+); 0.00524 mM for glutamate-thiol (pH 7.4, 37°C, mutant enzyme H450F, 0.025 mM Ca2+); 0.0072 mM for lysine-thiol (pH 7.4, 37°C, wild-type enzyme, 4 mM Ca2+); 0.0199 mM for lysine-thiol (pH 7.4, 37°C, mutant enzyme H450F, 4 mM Ca2+); 0.056 mM for glutamate phosphonic acid (pH 7.4, 37°C, mutant enzyme H450F, 0.025 mM Ca2+)
KM: 0.171 mM for alpha-L-Glu-beta-naphthylamide (pH 7.4, 37°C, wild-type enzyme, in presence of 4 mM Ca2+); 0.432 mM for alpha-L-Glu-beta-naphthylamide (pH 7.4, 37°C, wild-type enzyme, in presence of 0.025 mM Ca2+); 0.697 mM for alpha-L-Glu-beta-naphthylamide (pH 7.4, 37°C, wild-type enzyme, without Ca2+); 4.383 mM for alpha-L-Glu-beta-naphthylamide (pH 7.4, 37°C, mutant enzyme H450F enzyme, in presence of 4 mM Ca2+); 5.94 mM for alpha-L-Glu-beta-naphthylamide (pH 7.4, 37°C, mutant enzyme H450F, in presence of 0.025 mM Ca2+)
kcat: 1.8 s-1 for alpha-L-Glu-beta-naphthylamide (pH 7.4, 37°C, mutant enzyme H450F, in presence of 0.025 mM Ca2+); 7.5 s-1 for alpha-L-Glu-beta-naphthylamide (pH 7.4, 37°C, mutant enzyme H450F enzyme, in presence of 4 mM Ca2+); 93 s-1 for alpha-L-Glu-beta-naphthylamide (pH 7.4, 37°C, wild-type enzyme, without Ca2+); 149 s-1 for alpha-L-Glu-beta-naphthylamide (pH 7.4, 37°C, wild-type enzyme, in presence of 0.025 mM Ca2+); 166 s-1 for alpha-L-Glu-beta-naphthylamide (pH 7.4, 37°C, wild-type enzyme, in presence of 4 mM Ca2+)
Variants: H450F (mutation markedly lowers the level of enzyme activity and changes the sensitivity to Ca2+, The EC50 for Ca2+ is 0.025 mM in the wild-type enzyme and 0.279 mM in the mutant enzyme. 15.5fold increase of KI-value for glutamate-thiol in presence of 0.025 mM Ca2+, 18.9fold increase of KI-value for glutamate-thiol in presence of 4 mM Ca2+, 91.8fold increase of Ki-value for glutamate phosphonic acid in presence of 0.025 mM Ca2+, 22.1fold increase of Ki-value for glutamate phosphonic acid in presence of 4 mM Ca2+, 2.5fold increase of Ki-value for lysine-thiol in presence of 0.025 mM Ca2+, 2.76fold increase of Ki-value for lysine-thiol in presence of 4 mM Ca2+. Mutant enzyme shows a 1150fold decrease in the ratio of turnover number to Km-value for alpha-L-Glu-beta-naphthylamide in presence of 0.025 mM Ca2+. Mutant enzyme shows a 571fold decrease in the ratio of turnover number to Km-value for alpha-L-Glu-beta-naphthylamide in presence of 5 mM Ca2+)
Purification: recombinant enzyme

Iturrioz, X.; Rozenfeld, R.; Michaud, A.; Corvol, P.; Llorens-Cortes, C. Study of asparagine 353 in aminopeptidase A: characterization of a novel motif (GXMEN) implicated in exopeptidase specificity of monozinc aminopeptidases (2001), Biochemistry, 40, 14440-14448.
Organisms: Mus musculus
Protein: Enpep (P16406)
Substrates and products: alpha-L-Asp-2-naphthylamide + H2O -> L-Asp + 2-naphthylamine; alpha-L-Glu-2-naphthylamide + H2O -> alpha-L-Glu + 2-naphthylamine; angiotensin II + H2O -> ?
Inhibitors (-): captopril; D-glutamate phosphonic acid; glutamate-thiol; glutamine-thiol; L-glutamate phosphonic acid
Ki: 0.00006 mM for L-glutamate phosphonic acid (pH 7.4, 37°C, wild-type enzyme); 0.000214 mM for L-glutamate phosphonic acid (pH 7.4, 37°C, mutant enzyme N363Q); 0.000216 mM for glutamate-thiol (pH 7.4, 37°C, wild-type enzyme); 0.000395 mM for L-glutamate phosphonic acid (pH 7.4, 37°C, mutant enzyme N363A); 0.000462 mM for glutamine-thiol (pH 7.4, 37°C, wild-type enzyme); 0.00137 mM for glutamate-thiol (pH 7.4, 37°C, mutant enzyme N363Q); 0.00199 mM for glutamine-thiol (pH 7.4, 37°C, mutant enzyme N363A); 0.002 mM for glutamate-thiol (pH 7.4, 37°C, mutant enzyme N363A); 0.00202 mM for glutamine-thiol (pH 7.4, 37°C, mutant enzyme N363Q); 0.00331 mM for D-glutamate phosphonic acid (pH 7.4, 37°C, wild-type enzyme); 0.00489 mM for D-glutamate phosphonic acid (pH 7.4, 37°C, mutant enzyme N363Q); 0.0112 mM for D-glutamate phosphonic acid (pH 7.4, 37°C, mutant enzyme N363A); 0.0141 mM for captopril (pH 7.4, 37°C, mutant enzyme N363Q); 0.0248 mM for captopril (pH 7.4, 37°C, mutant enzyme N363A); 0.0289 mM for captopril (pH 7.4, 37°C, wild-type enzyme)
KM: 0.062 mM for angiotensin II (pH 7.4, 37°C, mutant enzyme wild-type enzyme N353A); 0.073 mM for angiotensin II (pH 7.4, 37°C, wild-type enzyme); 0.161 mM for angiotensin II (pH 7.4, 37°C, mutant enzyme wild-type enzyme N353Q); 0.243 mM for alpha-L-Glu-2-naphthylamide (pH 7.4, 37°C, wild-type enzyme); 0.515 mM for alpha-L-Asp-2-naphthylamide (pH 7.4, 37°C, wild-type enzyme); 1.943 mM for alpha-L-Glu-2-naphthylamide (pH 7.4, 37°C, mutant enzyme wild-type enzyme N353A); 2.272 mM for alpha-L-Asp-2-naphthylamide (pH 7.4, 37°C, mutant enzyme wild-type enzyme N353Q); 2.307 mM for alpha-L-Asp-2-naphthylamide (pH 7.4, 37°C, mutant enzyme wild-type enzyme N353A); 2.687 mM for alpha-L-Glu-2-naphthylamide (pH 7.4, 37°C, mutant enzyme wild-type enzyme N353Q)
kcat: 2.4 s-1 for angiotensin II (pH 7.4, 37°C, mutant enzyme wild-type enzyme N353Q); 4.8 s-1 for angiotensin II (pH 7.4, 37°C, mutant enzyme wild-type enzyme N353A); 14 s-1 for alpha-L-Asp-2-naphthylamide (pH 7.4, 37°C, mutant enzyme wild-type enzyme N353A); 20 s-1 for angiotensin II (pH 7.4, 37°C, wild-type enzyme); 25 s-1 for alpha-L-Asp-2-naphthylamide (pH 7.4, 37°C, mutant enzyme wild-type enzyme N353Q); 102 s-1 for alpha-L-Asp-2-naphthylamide (pH 7.4, 37°C, wild-type enzyme); 184 s-1 for alpha-L-Glu-2-naphthylamide (pH 7.4, 37°C, mutant enzyme wild-type enzyme N353Q); 227 s-1 for alpha-L-Glu-2-naphthylamide (pH 7.4, 37°C, mutant enzyme wild-type enzyme N353A); 404 s-1 for alpha-L-Glu-2-naphthylamide (pH 7.4, 37°C, wild-type enzyme)
Localisation: intracellular (in CHO cells, mutant enzyme N353D); plasma membrane (of CHO cells, wild-type and mutant enzymes N353Q and N353A exhibit membrane expression)
Post-translational modification: glycoprotein (wild-type enzyme and the mutant enzymes N353Q and N353A are equally glycosylated, mutant enzyme N353S is partially glycosylated)
Variants: N353A (the ratio of turnover number to Km-value is 7% of the wild-type value with alpha-L-Glu-2-naphthylamide as substrate, the ratio of turnover number to Km-value is 3% of the wild-type value with angiotensin II as substrate. The Ki-value for glutamate-thiol is 9.3fold higher than the wild-type value, the Ki-value for glutamine-thiol is 4.3fold higher than the wild-type value, the Ki-value for L-glutamate phosphonic acid is 6.6fold higher than the wild-type value, the Ki-value for D-glutamate phosphonic acid is 3.4fold higher than the wild-type value, the Ki-value for captopril is 86% of the wild-type value. Mutant enzyme is similarly routed and glycosylated to the wild-type enzyme); N353D (mutant enzyme exhibits weak and unstable activity, mutant enzyme is trapped intracellularly and partially glycosylated); N353Q (the ratio of turnover number to Km-value is 4% of the wild-type value with alpha-L-Glu-2-naphthylamide as substrate, the ratio of turnover number to Km-value is 7% of the wild-type value with alpha-L-Asp-2-naphthylamide as substrate, the ratio of turnover number to Km-value is 5% of the wild-type value with angiotensin II as substrate.The Ki-value for glutamate-thiol is 6.3fold higher than the wild-type value, the Ki-value for glutamine-thiol is 4.4fold higher than the wild-type value, the Ki-value for L-glutamate phosphonic acid is 3.57fold higher than the wild-type value, the Ki-value for D-glutamate phosphonic acid is 1.5fold higher than the wild-type value, the Ki-value for captopril is 2fold higher than the wild-type value. Mutant enzyme is similarly routed and glycosylated to the wild-type enzyme)
Cloning: expressed in CHO cells

Rozenfeld, R.; Iturrioz, X.; Okada, M.; Maigret, B.; Llorens-Cortes, C. Contribution of molecular modeling and site-directed mutagenesis to the identification of a new residue, glutamate 215, involved in the exopeptidase specificity of aminopeptidase A (2003), Biochemistry, 42, 14785-14793.
Organisms: Mus musculus
Protein: Enpep (P16406)
Substrates and products: alpha-L-Glu-beta-naphthylamide + H2O -> L-Glu + 2-naphthylamine
Inhibitors (-): D-glutamate phosphonic acid; glutamate-thiol; L-glutamate phosphonic acid
Ki: 0.000045 mM for L-glutamate phosphonic acid (pH 7.4, 37°C, wild-type enzyme); 0.000147 mM for glutamate-thiol (pH 7.4, 37°C, wild-type enzyme); 0.00026 mM for L-glutamate phosphonic acid (pH 7.4, 37°C, mutant enzyme E215Q); 0.00034 mM for glutamate-thiol (pH 7.4, 37°C, mutant enzyme E215Q); 0.0019 mM for D-glutamate phosphonic acid (pH 7.4, 37°C, wild-type enzyme); 0.005 mM for D-glutamate phosphonic acid (pH 7.4, 37°C, mutant enzyme E215D); 0.0072 mM for glutamate-thiol (pH 7.4, 37°C, mutant enzyme E215D); 0.01 mM for glutamate-thiol (pH 7.4, 37°C, mutant enzyme E215A); 0.011 mM for D-glutamate phosphonic acid (pH 7.4, 37°C, mutant enzyme E215A); 0.012 mM for L-glutamate phosphonic acid (pH 7.4, 37°C, mutant enzyme E215D); 0.016 mM for D-glutamate phosphonic acid (pH 7.4, 37°C, mutant enzyme E215Q); 0.021 mM for L-glutamate phosphonic acid (pH 7.4, 37°C, mutant enzyme E215A)
KM: 0.16 mM for alpha-L-Glu-beta-naphthylamide (pH 7.4, 37°C, wild-type enzyme); 0.87 mM for alpha-L-Glu-beta-naphthylamide (pH 7.4, 37°C, mutant enzyme E215Q); 1.5 mM for alpha-L-Glu-beta-naphthylamide (pH 7.4, 37°C, mutant enzyme E215D); 2.8 mM for alpha-L-Glu-beta-naphthylamide (pH 7.4, 37°C, mutant enzyme E215A)
kcat: 19 s-1 for alpha-L-Glu-beta-naphthylamide (pH 7.4, 37°C, mutant enzyme E215D); 48 s-1 for alpha-L-Glu-beta-naphthylamide (pH 7.4, 37°C, mutant enzyme E215A); 270 s-1 for alpha-L-Glu-beta-naphthylamide (pH 7.4, 37°C, wild-type enzyme); 1800 s-1 for alpha-L-Glu-beta-naphthylamide (pH 7.4, 37°C, mutant enzyme E215Q)
Localisation: plasma membrane (wild-type and mutant enzymes in stably transfected mutant enzymes)
Variants: E215A (the ratio of turnover number to KM-value for the substrate alpha-L-Glu-beta-naphthylamide is 10% of that of the wild-type enzyme. 68fold increase in KI-value for glutamate-thiol, 466fold increase in KI-value for L-glutamate phosphonic acid, 5.8fold increase in Ki-value for D-glutamate phosphonic acid); E215D (the ratio of turnover number to KM-value for the substrate alpha-L-Glu-beta-naphthylamide is 7% of that of the wild-type enzyme. 49fold increase in KI-value for glutamate-thiol, 266fold increase in KI-value for L-glutamate phosphonic acid, 2.6fold increase in Ki-value for D-glutamate phosphonic acid); E215Q (1.2fold increase in the ratio of turnover number to KM-value for the substrate alpha-L-Glu-beta-naphthylamide. 2.3fold increase in KI-value for glutamate-thiol, 5.8fold increase in KI-value for L-glutamate phosphonic acid, 8.4fold increase in Ki-value for D-glutamate phosphonic acid)
Cloning: expression of wild-type and mutant enzymes in CHO cells

Healy, D.P. Regulation of aminopeptidase A activity by angiotensin II: Possible role in animal models of hypertension (2001), Int. Congr. Ser., 1218, 55-65.
Organisms: Mus musculus
Protein: Enpep (P16406)
Natural substrates and products: association between elevated BP-1 expression and cell growth. The enzyme is not involved in immune system development
Metals and ions: Zinc (zinc-dependent metalloprotease, activity requires the HEXXH zinc-binding motif)
Localisation: membrane (type II enzyme)
Source tissue: hemopoietic cell (activity is restricted to progenitor and precursor B cells. Enhanced BP-1 expression on virus-transformed pre-B cells and on normal pro-B cells stimulated by the interleukin 7 growth factor)
Names used: APA; BP-1

Rozenfeld, R.; Iturrioz, X.; Maigret, B.; Llorens-Cortes, C. Contribution of molecular modeling and site-directed mutagenesis to the identification of two structural residues, Arg-220 and Asp-227, in aminopeptidase A (2002), J. Biol. Chem., 277, 29242-29252.
Organisms: Mus musculus
Protein: Enpep (P16406)
Inhibitors (-): glutamate phosphonate (0.001 mM, activity of wild-type enzyme is completely abolished)
Variants: D227A (mutant enzyme produces only the 140000 Da enzyme form by SDS-PAGE and autoradiography compared to a 168000 Da enzyme form and a 140000 Da enzyme form of the wild-type enzyme. Mutant enzyme displays incorrect maturation and trafficking. Mutant enzyme shows 0.18% of the wild-type activity); D227R (mutant enzyme produces only the 140000 Da enzyme form by SDS-PAGE and autoradiography compared to a 168000 Da enzyme form and a 140000 Da enzyme form of the wild-type enzyme. Mutant enzyme displays incorrect maturation and trafficking); R220A (mutant enzyme produces only the 140000 Da enzyme form by SDS-PAGE and autoradiography compared to a 168000 Da enzyme form and a 140000 Da enzyme form of the wild-type enzyme. Mutant enzyme displays incorrect maturation and trafficking. Mutant enzyme shows 0.3% of the wild-type activity); R220D (mutant enzyme produces only the 140000 Da enzyme form by SDS-PAGE and autoradiography compared to a 168000 Da enzyme form and a 140000 Da enzyme form of the wild-type enzyme. Mutant enzyme displays incorrect maturation and trafficking); R220D/D227R (mutant enzyme produces only the 140000 Da enzyme form by SDS-PAGE and autoradiography compared to a 168000 Da enzyme form and a 140000 Da enzyme form of the wild-type enzyme. Mutant enzyme displays incorrect maturation and trafficking)
Cloning: expression in CHO cells